L-arginine biosynthesis in Rubrivivax gelatinosus (strain NBRC 100245 / IL144)

Class: Amino-acid biosynthesis

Sub-pathway: carbamoyl phosphate from bicarbonate
Step 1 of 1: Carbamoyl phosphate synthase small chain, gene carA (RGE_33300), UniProt Q9JP87, EC 6.3.5.5
  hydrogencarbonate + L-glutamine + 2 ATP + H2O = carbamoyl phosphate + L-glutamate + 2 ADP + phosphate + 2 H(+) [RHEA:18633]
  L-glutamine + H2O = L-glutamate + NH4(+) [RHEA:15889]
  Function: Small subunit of the glutamine-dependent carbamoyl phosphate synthetase (CPSase). CPSase catalyzes the formation of carbamoyl phosphate from the ammonia moiety of glutamine, carbonate, and phosphate donated by ATP, constituting the first step of 2 biosynthetic pathways, one leading to arginine and/or urea and the other to pyrimidine nucleotides. The small subunit (glutamine amidotransferase) binds and cleaves glutamine to supply the large subunit with the substrate ammonia.
  Evidence for the pathway: by sequence model
